Caption: Shown are mechanisms that involve mitochondrial function, oxidative stress, autophagy, protein homeostasis, TOR signalling, insulin/IGF-1 signalling (IIS), caloric restriction (CR) and sirtuins. Modest concentrations of ROS generated by mitochondria during normal metabolism may induce stress-resistance pathways that scavenge ROS and repair damage. However, progressive mitochondrial damage may lead to pathological concentrations of ROS production, which, in turn, may contribute to further mitochondrial damage. Damaged mitochondria can be cleared by autophagy, which is promoted by CR and inhibited by TOR signalling. CR improves overall mitochondrial function, in part, by promoting mitochondrial biogenesis and reducing ROS production (). ROS can damage other crucial macromolecules, such as DNA and proteins. Unrepaired DNA damage may give rise to epigenetic changes and gene silencing and may exacerbate mitochondrial impairment by reducing the expression of nuclear-encoded mitochondrial genes. ROS can also modify proteins, leading to protein unfolding and aggregation. Modified proteins can be removed by a number of degradative pathways, including the ubiquitin proteasome pathway. Inadequate clearance may lead to the accumulation of toxic protein aggregates. The dynamics of protein clearance and aggregate formation may be modulated by the IIS pathway and by SIRT1 and CR. The accumulation of damaged and toxic proteins may also be modified through the regulation of messenger RNA translation by TOR signalling and CR.
Paper: Neural mechanisms of ageing and cognitive decline. Nicholas A. Bishop, et al. Nature. ;464(7288):529-535. PMC2927852, F3
Pathway figure: Neural mechanisms of ageing and cognitive decline
